DDI2 (SGD:S000005279)
GO-CAM causal activity model. Organism: Saccharomyces cerevisiae S288C.

Annotated activities:
- DDI2 has cyanamide hydratase activity [direct assay: PMID 25847245]
- DDI2 acts in cyanamide metabolic process [mutant phenotype: PMID 25847245]
- DDI2 has zinc ion binding [automatically integrated combinatorial: PMID 30358795]
Other statements:
- DDI2 has no recorded location [no data found: GO_REF:0000015]